One subsystem of OptFlux repository model iBif452, a genome-scale metabolic model of an organism that the file does not name: 1 reaction and 1 gene.

1. 5'-deoxyadenosine nuclosidase
   H2O_H2O + 5'-Deoxyadenosine_C10H13N5O3 => Adenine_C5H5N5 + 5'-deoxyribose_C5H10O4  (cytosol)
   Genes: BIFADO_00513

Subsystem: Biotin Metabolism